Organism: Homo sapiens
Source: MitoCarta3.0 (Rath et al. 2021, PMID:33174596)

Members (10):
- SLC25A23 (solute carrier family 25 member 23): (inner membrane)
- SLC25A24 (solute carrier family 25 member 24): (inner membrane)
- SLC25A25 (solute carrier family 25 member 25): (inner membrane)
- SLC25A31 (solute carrier family 25 member 31): (inner membrane)
- SLC25A33 (solute carrier family 25 member 33): (inner membrane)
- SLC25A36 (solute carrier family 25 member 36): (inner membrane)
- SLC25A4 (solute carrier family 25 member 4): (inner membrane)
- SLC25A41 (solute carrier family 25 member 41): (inner membrane)
- SLC25A5 (solute carrier family 25 member 5): (inner membrane)
- SLC25A6 (solute carrier family 25 member 6): (inner membrane)

Mitochondrial pathway: Nucleotide import
Parent terms: is a Nucleotide metabolism
